A compound

Properties:
- Formula: C7H5ClHgO2
- Exact mass: 357.9685
- Mol weight: 357.16

The compound described above: p-Chloromercuribenzoate
KEGG compound C03444
Also called: p-Chloromercuribenzoic acid; PCMB

Cross-references:
- CAS: 59-85-8
- PubChem: 6268
- ChEBI: 28420
- PDB-CCD: BE7[PDBj]
- J-GLOBAL: J36.999C
